RHEA:59240: L-arginine:L-lysine amidinotransferase

Enzyme classification: EC 2.1.4.3, L-arginine:L-lysine amidinotransferase
Equation: L-lysine + L-arginine = L-homoarginine + L-ornithine
Left side:
- L-lysine [L-lysinium(1+)]: CHEBI:32551; formula C6H15N2O2, charge 1; SMILES [NH3+]CCCC[C@H]([NH3+])C(=O)[O-]
- L-arginine [L-argininium(1+)]: CHEBI:32682; formula C6H15N4O2, charge 1; SMILES NC(=[NH2+])NCCC[C@H]([NH3+])C(=O)[O-]
Right side:
- L-homoarginine [L-homoarginine(1+)]: CHEBI:143006; formula C7H17N4O2, charge 1; SMILES NC(=[NH2+])NCCCC[C@H]([NH3+])C(=O)[O-]
- L-ornithine [L-ornithinium(1+)]: CHEBI:46911; formula C5H13N2O2, charge 1; SMILES [NH3+]CCC[C@H]([NH3+])C(=O)[O-]
Reaction SMILES (left to right): [NH3+]CCCC[C@H]([NH3+])C(=O)[O-].NC(=[NH2+])NCCC[C@H]([NH3+])C(=O)[O-]>>NC(=[NH2+])NCCCC[C@H]([NH3+])C(=O)[O-].[NH3+]CCC[C@H]([NH3+])C(=O)[O-]
Status: approved, chemically balanced.

Enzymes curated in Swiss-Prot (1 proteins, 1 organisms):
- Pseudomonas savastanoi pv. phaseolicola (Pseudomonas syringae pv. phaseolicola): amtA, L-arginine:L-lysine amidinotransferase (Q9RBU1; experimental; PMID:11310742, PMID:27419063)

Literature: PMID:11310742, PMID:27419063
